# PRKAG1
Organism: Homo sapiens
Modification: phosphorylation
Protein name: 5'-AMP-activated protein kinase subunit gamma-1

Substrates and sites (the sources may list a subunit or partner of the modifying enzyme):
ACACA: Ser80 [HPRD, KEA, PhosphoSite, SIGNOR; PMID 18212344, 18669648, 18707149, 18767875, 19651622, 20068231, 20166139, 2900138, 7907095, 11052978, 12015362, 29899443]
ACSS2: Ser659 [SIGNOR; PMID 28820290]
ALDH2: Thr356 [SIGNOR; PMID 30375985]
AMOTL1: Ser793 [PhosphoSite, SIGNOR; PMID 25373897]
ARMC10: Ser45 [PhosphoSite, SIGNOR; PMID 30631047]
ATG9A: Ser761 [PhosphoSite, SIGNOR; PMID 25266655]
BAIAP2: Ser366 [SIGNOR; PMID 19933840, 22137581]
CCNY: Ser326 [SIGNOR; PMID 32723157]
CDC27: Ser379 [SIGNOR; PMID 22137581]
CFTR: Ser737 [HPRD, PhosphoSite, SIGNOR, phosphoELM; PMID 19095655]; Ser768 [SIGNOR; PMID 19095655]
CHKA: Ser279 [SIGNOR; PMID 34929314]
CRTC2: Ser170 [SIGNOR; PMID 21892142]; Ser171 [SIGNOR; PMID 20577053]
CRY1: Ser71 [SIGNOR; PMID 19833968, 21892142]; Ser280 [SIGNOR; PMID 19833968]
CSNK1E: Ser389 [HPRD, KEA, PhosphoSite, SIGNOR, phosphoELM; PMID 17525164]
CTBP1: Ser158 [SIGNOR; PMID 23291169]
CTH: Ser346 [SIGNOR; PMID 37922764]; Thr355 [SIGNOR; PMID 37922764]
DNMT1: Ser714 [SIGNOR; PMID 28143904]
EEF2K: Ser398 [SIGNOR; PMID 22669845]
EPM2A: Ser25 [PhosphoSite, SIGNOR; PMID 21728993]
FH: Ser75 [PhosphoSite, SIGNOR, Sparser; PMID 28628081, 29930302]
FOXO3: Thr179 [PhosphoSite, SIGNOR; PMID 17711846]; Ser399 [SIGNOR; PMID 17711846]; Ser413 [PhosphoSite, SIGNOR; PMID 17711846, 22848740]; Ser555 [PhosphoSite, SIGNOR; PMID 17711846]; Ser588 [SIGNOR; PMID 17711846]; Ser626 [PhosphoSite, SIGNOR; PMID 17711846]
GAPDH: Ser122 [SIGNOR; PMID 26626483]
GBF1: Thr1337 [HPRD, PhosphoSite, SIGNOR, Sparser; PMID 18063581, 24728583]
GLI1: Ser102 [PhosphoSite, SIGNOR; PMID 26190112]; Ser408 [PhosphoSite, SIGNOR; PMID 26190112, 26843621]; Thr1074 [PhosphoSite, SIGNOR; PMID 26190112]
GYS1: Ser8 [SIGNOR; PMID 22233421]
GYS2: Ser8 [SIGNOR; PMID 22233421]
HAT1: Ser190 [PhosphoSite, SIGNOR; PMID 28143904]
HDAC5: Ser259 [SIGNOR; PMID 21892142]; Ser498 [SIGNOR; PMID 21892142]
HDAC7: Ser155 [SIGNOR; PMID 21892142]; Ser358 [SIGNOR; PMID 21892142]
HIPK2: Thr119 [SIGNOR; PMID 23871434]; Ser121 [PhosphoSite, SIGNOR; PMID 23871434]; Thr1116 [SIGNOR; PMID 23871434]
HNF4A: Ser303 [SIGNOR; PMID 12740371]
KCNA5: Ser559 [SIGNOR; PMID 30279167]; Ser592 [PhosphoSite, SIGNOR; PMID 30279167]
KLC2: Ser582 [HPRD, PhosphoSite, SIGNOR, phosphoELM; PMID 21725060]
KPNA2: Ser105 [SIGNOR; PMID 15342649]
LIPE: Ser855 [SIGNOR; PMID 9636039]
MAPT: Ser214 [SIGNOR; PMID 21204788]; Thr231 [PhosphoSite, SIGNOR; PMID 21204788]; Ser262 [PhosphoSite, SIGNOR; PMID 21204788]; Ser352 [SIGNOR; PMID 21204788]; Ser396 [PhosphoSite, SIGNOR; PMID 21204788]; Ser420 [SIGNOR; PMID 21204788]
MCU: Ser57 [SIGNOR; PMID 30858581]
MFF: Ser155 [SIGNOR; PMID 26816379]; Ser172 [PhosphoSite, SIGNOR, Sparser; PMID 26816379, 32714603]
MTOR: Ser1261 [SIGNOR; PMID 31186373]
NEDD4L: Ser795 [PhosphoSite, SIGNOR; PMID 21501591]
NOS3: Thr495 [SIGNOR; PMID 24379783]; Ser1177 [HPRD, KEA, PhosphoSite, REACH, SIGNOR, phosphoELM; PMID 10376603, 11696579, 12446767, 12791703, 16043647, 16126727, 11729179, 18303014, 21597006]
NR2C2: Ser351 [SIGNOR; PMID 21478464]
PAK2: Ser20 [SIGNOR; PMID 22137581]
PAQR3: Thr32 [PhosphoSite, SIGNOR; PMID 26834238]
PDHA1: Ser295 [PhosphoSite, SIGNOR; PMID 33022274]; Ser314 [PhosphoSite, SIGNOR; PMID 33022274]
PFKFB2: Ser466 [HPRD, KEA, PhosphoSite, SIGNOR, phosphoELM; PMID 12853467, 17924679, 18669648, 18767875, 19413330, 19651622, 20068231, 1322130, 11069105, 20640476]
PFKFB3: Ser461 [HPRD, KEA, PhosphoSite, SIGNOR, phosphoELM; PMID 12065600, 9836440]
PIKFYVE: Ser307 [SIGNOR; PMID 23905686]
PLD1: Ser505 [PhosphoSite, SIGNOR; PMID 20231899]
PPARGC1A: Thr178 [SIGNOR; PMID 17609368, 20640476]; Ser539 [SIGNOR; PMID 17609368, 20640476]
PPP1R12C: Ser452 [HPRD, PhosphoSite, SIGNOR; PMID 22137581]
PPP1R3C: Ser33 [PhosphoSite, SIGNOR; PMID 19171932]
PRPS1: Ser180 [PhosphoSite, SIGNOR; PMID 29074724]
PRPS2: Ser180 [SIGNOR; PMID 29074724]
RAF1: Ser259 [KEA, PhosphoSite, SIGNOR; PMID 10576742, 11971957, 11997508, 12801936]; Ser621 [HPRD, KEA, PhosphoSite, SIGNOR, phosphoELM; PMID 11971957, 19007248, 19651622, 20068231, 20166139, 9091312, 9710607]
RB1: Ser811 [SIGNOR; PMID 19217427]
RBBP7: Ser314 [SIGNOR; PMID 28143904]
RPTOR: Ser722 [PhosphoSite, SIGNOR; PMID 18439900]
RRN3: Ser635 [PhosphoSite, SIGNOR; PMID 19815529]
SCN5A: Thr101 [PhosphoSite, SIGNOR; PMID 30759345, 33410863]
SIRT7: Thr153 [PhosphoSite, SIGNOR; PMID 27511885]
SLC12A1: Ser122 [SIGNOR; PMID 17341212]
SLC12A2: Ser77 [PhosphoSite, SIGNOR; PMID 24702155]
SLC9A3: Ser555 [SIGNOR; PMID 38047302]; Ser563 [SIGNOR; PMID 38047302]
SREBF1: Ser396 [SIGNOR, Sparser; PMID 21459323, 23825667]
TBC1D1: Ser237 [PhosphoSite, SIGNOR, Sparser; PMID 17995453, 27826658]
TP53: Ser15 [REACH, RLIMS-P, SIGNOR; PMID 15866171, 23476055, 23589839]
TSC2: Ser1387 [PhosphoSite, REACH, SIGNOR; PMID 16959574, 30250195]
TXNIP: Ser308 [PhosphoSite, SIGNOR; PMID 23453806]
ULK1: Ser317 [SIGNOR, Sparser; PMID 19584320, 21205641, 27325266, 28295473]; Ser556 [PhosphoSite, RLIMS-P, SIGNOR, Sparser; PMID 19584320, 21205641, 25980607, 32168879]; Ser638 [HPRD, PhosphoSite, SIGNOR, phosphoELM; PMID 19584320, 21205641]
VASP: Thr278 [HPRD, PhosphoSite, SIGNOR, Sparser, phosphoELM; PMID 17082196, 20191567]; Ser322 [SIGNOR; PMID 21945940]
YAP1: Ser94 [PhosphoSite, SIGNOR, Sparser; PMID 29366442, 32271880, 25751140]
YBX2: Thr115 [SIGNOR; PMID 37860762]
ZNF692: Ser470 [SIGNOR; PMID 17097062]